Drug group: Cefamandole
KEGG drug group DG00559

Class:
* Antibacterial
* DG01710  beta-Lactam antibiotic
* DG01714  Cephalosporin skeleton group
* DG01488  Cephem
* DG01775  Second-generation cephalosporin

Members:
* D02344  Cefamandole (USAN/INN)
* D00909  Cefamandole nafate (USP)
* D02191  Cefamandole sodium (JAN)

Comment:
* ATC code: J01DC03
